EIF1AX: pathway-derived functional interactions
Reactome functional interaction network. Organism: Homo sapiens.

EIF1AX acts on [activation, same complex, shared input] EIF2S1, EIF2S2, EIF3A.
EIF1AX acts on [activation] EIF2S3B.
EIF1AX is acted on by [activation, shared input] EIF5.
EIF1AX is functionally linked, without direction, to [same complex, shared input] EIF2S3, EIF3B, EIF3C, EIF3D, EIF3E, EIF3F, EIF3G, EIF3H, EIF3I, EIF3J, EIF3K, EIF3L, EIF3M, EIF4A1, EIF4A2, EIF4B, EIF4E, EIF4G1, EIF4H, FAU, PABPC1, RPL13A, RPS10, RPS11, RPS12, RPS13, RPS14, RPS15, RPS15A, RPS16, RPS17, RPS18, RPS19, RPS2, RPS20, RPS21, RPS23, RPS24, RPS25, RPS26, RPS27, RPS27A, RPS28, RPS29, RPS3, RPS3A, RPS4X, RPS4Y1, RPS5, RPS6, RPS7, RPS8, RPS9, RPSA.
EIF1AX is functionally linked, without direction, to [shared input] RPL10, RPL10A, RPL11, RPL12, RPL13, RPL14, RPL15, RPL17, RPL18, RPL18A, RPL19, RPL21, RPL22, RPL23, RPL23A, RPL24, RPL26, RPL27, RPL27A, RPL28, RPL29, RPL3, RPL30, RPL31, RPL32, RPL34, RPL35, RPL35A, RPL36, RPL36A, RPL37, RPL37A, RPL38, RPL39, RPL4, RPL41, RPL5, RPL6, RPL7, RPL7A, RPL8, RPL9, RPLP0, RPLP1, RPLP2, UBA52.